Dhrs3 (MGI:MGI:1315215)
Organism: Mus musculus
Type: Gene Ontology causal activity model

Annotated activities:
- Dhrs3 has all-trans-retinol dehydrogenase (NAD+) activity [PMID 24005908]
- Dhrs3 acts causally upstream of or within cardiac septum morphogenesis (results in morphogenesis of interventricular septum) [PMID 24005908]
- Dhrs3 acts causally upstream of or within retinoid metabolic process [PMID 24005908]
- Dhrs3 acts causally upstream of or within regulation of ossification [PMID 24005908]
- Dhrs3 acts causally upstream of or within bone morphogenesis (results in morphogenesis of C2 vertebra) [PMID 24005908]
- Dhrs3 acts causally upstream of or within negative regulation of retinoic acid receptor signaling pathway [PMID 24005908]
- Dhrs3 acts causally upstream of or within bone morphogenesis (results in morphogenesis of C1 vertebra) [PMID 24005908]
- Dhrs3 acts causally upstream of or within outflow tract morphogenesis (results in morphogenesis of outflow tract) [PMID 24005908]
- Dhrs3 acts causally upstream of or within roof of mouth development (results in development of palatal shelf) [PMID 24005908]